Reaction: H2O + N-Formyl-Met-Ala-OCH3 <-> Formate + Met-Ala-OCH3 (SABIO-RK)

Arabidopsis thaliana: peptide deformylase (EC 3.5.1.88), PDF1B (Q9FUZ2). Source: Distinctive features of the two classes of eukaryotic peptide deformylases (PMID 11733990).
  - N-Formyl-Met-Ala-OCH3 + H2O => Met-Ala-OCH3 + Formate; cofactor Ni2+; rate law Michaelis-Menten; recombinant; pH 7.5, 37 °C; kcat 259 ± 21 s^-1, Km(N-Formyl-Met-Ala-OCH3) 0.0069 ± 0.0009 M
Arabidopsis thaliana: peptide deformylase (EC 3.5.1.88), PDF1A (Q9FV53). Source: Distinctive features of the two classes of eukaryotic peptide deformylases (PMID 11733990).
  - N-Formyl-Met-Ala-OCH3 + H2O => Formate + Met-Ala-OCH3; cofactor Zn2+; rate law Michaelis-Menten; recombinant; pH 7.5, 37 °C; Km(N-Formyl-Met-Ala-OCH3) 0.0015 ± 0.0004 M, kcat 29 ± 4 s^-1